Pathway: GMP biosynthesis
Organism: Pseudomonas putida (strain ATCC 700007 / DSM 6899 / JCM 31910 / BCRC 17059 / LMG 24140 / F1)

Class: Purine metabolism

Sub-pathway: GMP from XMP (L-Gln route)
Step 1 of 1: GMP synthase [glutamine-hydrolyzing], gene guaA (Pput_1072), UniProt A5VZC3, EC 6.3.5.2
  XMP + L-glutamine + ATP + H2O = GMP + L-glutamate + AMP + diphosphate + 2 H(+) [RHEA:11680]
  Function: Catalyzes the synthesis of GMP from XMP.
  Evidence for the pathway: by sequence model
